SLC66A1LP (Homo sapiens): relations recorded in Comparative Toxicogenomics Database
This database curates links between chemicals and genes. Its gene-to-gene pairs are inferred by rule, often only because both genes are linked to the same chemical, so the cited papers may not show a direct effect.

SLC66A1LP has its expression controlled by NOG [PMID 27188386]; TGFB1 [PMID 30165855].
SLC66A1LP is affected by (-)-epigallocatechin 3-gallate [PMID 22079256]; 17beta-estradiol [PMID 30165855]; 2-palmitoylglycerol [PMID 37199045]; Aflatoxin B2 alpha [PMID 30157460]; N(alpha)-methyl-L-tryptophan [PMID 31054353]; aflatoxin B1 [PMID 30157460]; aldehyde [PMID 25014914]; all-trans-retinoic acid [PMID 23724009]; benzo[a]pyrene [PMID 27901495, 30157460, 32234424]; bisphenol A [PMID 27685785]; butanal [PMID 26079696]; cadmium atom [PMID 35301059]; cisplatin [PMID 27392435]; dexamethasone [PMID 25047013]; dorsomorphin [PMID 27188386]; pentanal [PMID 26079696]; potassium chromate [PMID 22079256]; propanal [PMID 26079696]; silicon dioxide [PMID 25895662]; sodium arsenite [PMID 22714537, 29301061]; trichostatin A [PMID 24935251]; valproic acid [PMID 23179753, 24383497, 24935251, 26272509, 27188386, 28001369 and 1 more].